MNXR131381: biotinidase

Reaction: 6-Aminoquinoline (MNXM164369) + H(+) (MNXM1) + biotin (MNXM304) = Biotinyl-6-aminoquinoline (MNXM167329) + H2O (WATER)
Mass and charge balanced.
Compounds:
- 6-Aminoquinoline (MNXM164369; sabiorkM:27803), C9H8N2, charge 0, SMILES NC1=CC=C2N=CC=CC2=C1
- H(+) (MNXM1; mnx:PROTON), H, charge 1, SMILES [H+]
- biotin (MNXM304; chebi:57586), C10H15N2O3S, charge -1, SMILES O=C([O-])CCCC[C@@H]1SC[C@@H]2NC(=O)N[C@@H]21
- Biotinyl-6-aminoquinoline (MNXM167329; sabiorkM:27804), C19H22N4O2S, charge 0, SMILES O=C(CCCC[C@@H]1SC[C@H]2N=C(O)NC12)NC1=CC=C2N=CC=CC2=C1
- H2O (WATER; mnx:WATER), H2O, charge 0, SMILES [H]O[H]
EC numbers: 3.5.1.12 (biotinidase)

The same reaction in each source database:
- SABIO-RK 12508: H2O + Biotinyl-6-aminoquinoline = Biotin + 6-Aminoquinoline
